Reaction: Enzyme-ATP-Glutathione-Glutathionylspermidine complex = Enzyme-ATP-Glutathionylspermidine complex + glutathione
Not balanced or not checked.
Compounds:
- Enzyme-ATP-Glutathione-Glutathionylspermidine complex (MNXM163369; sabiorkM:29798)
- Enzyme-ATP-Glutathionylspermidine complex (MNXM163802; sabiorkM:29801)
- glutathione (MNXM490899; chebi:57925), C10H16N3O6S, charge -1, SMILES [NH3+][C@@H](CCC(=O)N[C@@H](CS)C(=O)NCC(=O)[O-])C(=O)[O-]

The same reaction in each source database:
- SABIO-RK: Reduced glutathione + Enzyme-ATP-Glutathionylspermidine complex = Enzyme-ATP-Glutathione-Glutathionylspermidine complex

Names: trypanothione synthase
EC numbers: 6.3.1.9 (trypanothione synthase)
Source identifiers: SABIO-RK 14044
MetaNetX MNXR132572
